AuxillaryTransportUnit;KCNE
Organism: Homo sapiens
Source: Almen2009, classes

Members (4):
- KCNE1, KCNE2, KCNE3, KCNE5